Pathway figure: Endothelial Dysfunction Induced by Extracellular Neutrophil Traps Plays Important Role in the Occurrence and Treatment of Extracellular Neutrophil Traps-Related Disease
Paper: Endothelial Dysfunction Induced by Extracellular Neutrophil Traps Plays Important Role in the Occurrence and Treatment of Extracellular Neutrophil Traps-Related Disease. Shuyang Yu, et al. Int J Mol Sci. 2022 May;23(10):5626. PMC9147606, F2
Automatic matches of the figure's words to Homo sapiens gene names (unchecked): TF, REL, TLR2, TLR4, TLR9, MPO, TLR7, IL1B, NLRP3

Caption: After neutrophil formation of NETs, damage-associated molecular patterns (DAMPs) are released by NETs. Histones selectively bind to Toll-like receptors (TLR) at different concentrations, leading to the activation of NF-κB and the transcription of AP-1. On the one hand, this may cause ECs to release inflammatory cytokines to amplify the inflammatory response. On the other hand, it promotes the expression of tissue factor (TF) and leads to platelet aggregation. Finally, all of them cause damage to the function of ECs. In addition, the binding of histone to EC membrane can also cause cell membrane perforation, lead to calcium ion inflow into cells and damage ECs. Extracellular histone, extracellular cold-inducible RNA-binding protein (eCIRP), as another molecule of DAMPs, activate TLR4/TLR9/NF-κB signal pathway through NETs release and binding to EC surface receptors. After ROS and NLRP3 inflammasome are released to activate the pathway, NLRP3 can be activated by ROS to cause ER stress and secrete pro-inflammatory substances (IL-18, IL-1β, HMGB1). Pro-inflammatory substances promote the release of more pro-inflammatory granules (TGF-α, IL-6, IL-1β, IL-8) and further aggravate ED by activating NF-κB signal pathway by binding to the corresponding surface receptors of peripheral ECs. IL-8 secreted by ECs can also act on more neutrophils, increasing the expression of NETs, forming positive feedback and aggravating NETosis. In another novel way, NETosis can release externalized RNA. Externalized RNA is internalized by the surrounding ECs by binding to TLR9, resulting in ED.
